# 10-deoxymethymycin,reduced ferredoxin:oxygen oxidoreductase (neomethymycin-forming)
KEGG reaction R06462

Equation
10-Deoxymethymycin + 2 Reduced ferredoxin + Oxygen + 2 H+ <=> Neomethymycin + 2 Oxidized ferredoxin + H2O

Compounds
  H2O (C00001, H2O)
  Oxygen (C00007, O2)
  H+ (C00080, H)
  Reduced ferredoxin (C00138)
  Oxidized ferredoxin (C00139)
  10-Deoxymethymycin (C11994, C25H43NO6)
  Neomethymycin (C11995, C25H43NO7)

Substrate-product pairs
  10-Deoxymethymycin / Neomethymycin (RC01525)

Pathways
  Biosynthesis of 12-, 14- and 16-membered macrolides (map00522)
  Biosynthesis of secondary metabolites (map01110)

Enzymes
  pikromycin synthase (EC 1.14.15.33)

Orthologs
  pikromycin synthase (pikC, CYP107L, K16006)

Comment
  CYP107L1

Cross-references
  RHEA: 40546
